Pathway: riboflavin biosynthesis
Organism: Clostridium perfringens (strain SM101 / Type A)

Class: Cofactor biosynthesis

Sub-pathway: riboflavin from 2-hydroxy-3-oxobutyl phosphate and 5-amino-6-(D-ribitylamino)uracil
Step 1 of 2: 6,7-dimethyl-8-ribityllumazine synthase, gene ribH (CPR_0533), UniProt Q0SVI9, EC 2.5.1.78
  (2S)-2-hydroxy-3-oxobutyl phosphate + 5-amino-6-(D-ribitylamino)uracil = 6,7-dimethyl-8-(1-D-ribityl)lumazine + phosphate + 2 H2O + H(+) [RHEA:26152]
  Function: Catalyzes the formation of 6,7-dimethyl-8-ribityllumazine by condensation of 5-amino-6-(D-ribitylamino)uracil with 3,4-dihydroxy-2-butanone 4-phosphate. This is the penultimate step in the biosynthesis of riboflavin.
  Evidence for the pathway: by sequence model
